MNXR165662: dolichyldiphosphatase

Reaction: a di-trans,poly-cis-dolichyl phosphate + phosphate = a di-trans,poly-cis-dolichyl diphosphate + H2O
Not balanced or not checked.
Compounds:
- a di-trans,poly-cis-dolichyl phosphate (MNXM1560871; rheaP:19498)
- phosphate (MNXM9; chebi:43474), HO4P, charge -2, SMILES [H]OP(=O)([O-])[O-]
- a di-trans,poly-cis-dolichyl diphosphate (MNXM1560876; rheaP:19506)
- H2O (WATER; mnx:WATER), H2O, charge 0, SMILES [H]O[H]
EC numbers: 3.6.1.43 (dolichyldiphosphatase)

The same reaction in each source database:
- Rhea 14385: a di-trans,poly-cis-dolichyl diphosphate + H2O = a di-trans,poly-cis-dolichyl phosphate + phosphate + H(+)
